# MXD4 (MAX dimerization protein 4)

Organism: Homo sapiens
Source: CollecTRI
Content: signed transcription factor to target gene interactions collected from curated and text-mined resources

Targets with no sign in the literature, counted as activated by default (2):
- ID2 (inhibitor of DNA binding 2): ExTRI; PMID 12824180
- ODC1 (ornithine decarboxylase 1): DoRothEA-A, HTRI, TRRUST; PMID 19789310
